Regulog: PrpR - Desulfuromonadales
Species: Desulfuromonadales
Database: RegPrecise 3
Biological process: Methylcitrate utilization
Effector: 2-methylcitrate
Regulator family: GntR/Others
Regulator type: Transcription factor
Regulation mode: repressor
Genomes: Geobacter metallireducens GS-15 (5 genes); Geobacter sp. FRC-32 (3 genes); Geobacter sp. M21 (2 genes)
Most common sites: AGTGTCGACACT, GGTGTCGACAAA, AATGTCGACACT, GGTGTCGACACT, ACTGTTGACAGT, GGTGTCGACAAT

Regulated gene orthologs, most conserved first:
- prpR (Propionate catabolism transcriptional regulator, GntR family): 3 of 3 genomes (Gmet_1121, Geob_0515, GM21_0841)
- ach (Acetyl-CoA hydrolase (EC 3.1.2.1)): 3 of 3 genomes (Gmet_1125, Geob_0513, GM21_0842)
- prpC (2-methylcitrate synthase (EC 2.3.3.5)): 2 of 3 genomes (Gmet_1124, Geob_0514)
- prpB (Methylisocitrate lyase (EC 4.1.3.30)): 1 of 3 genomes (Gmet_1122)
- prpD (2-methylcitrate dehydratase (EC 4.2.1.79)): 1 of 3 genomes (Gmet_1123)
